MNXR185339: membrane Pro-Xaa carboxypeptidase

Reaction: a proteinogenic amino acid (MNXM1075) + Protein-With-C-Terminal-Pro (MNXM744314) = Membrane-PX-Carboxypeptidase-Substrates (MNXM1091416) + H2O (WATER)
Not balanced or not checked.
Compounds:
- a proteinogenic amino acid (MNXM1075; metacycM:Amino-Acids-20), C2H4NO2*, charge 0, SMILES [*][C@H]([NH3+])C(=O)[O-]
- Protein-With-C-Terminal-Pro (MNXM744314; seedM:cpd36897), C7H10N2O3*2, charge 0, SMILES [*][NH2+][C@H]([*])C(=O)N1CCCC1C(=O)[O-]
- Membrane-PX-Carboxypeptidase-Substrates (MNXM1091416; seedM:cpd36583), C9H12N3O4*3, charge 0, SMILES [*][NH2+][C@H]([*])C(=O)N1CCCC1C(=O)N[C@@H]([*])C(=O)[O-]
- H2O (WATER; mnx:WATER), H2O, charge 0, SMILES [H]O[H]
EC numbers: 3.4.17.16 (membrane Pro-Xaa carboxypeptidase)

The same reaction in each source database:
- ModelSEED rxn43735: H2O + Membrane-PX-Carboxypeptidase-Substrates = Amino-Acids-20 + Protein-With-C-Terminal-Pro
